Curated chemical-gene interactions, Comparative Toxicogenomics Database
Organism: Rattus norvegicus

The compound results in increased expression of mRNA:
- Bcat1, Fhl1, Lmcd1, Rnd1, Serpine1, Spp1, Tgfb2, Timp1 (PMID 23558518)

The compound results in increased expression of protein:
- Fabp3, Tnni3, Tnnt2 (PMID 22878004)

Compound: Metaproterenol (MeSH D009921)
